Pathway: chorismate biosynthesis
Organism: Staphylococcus aureus (strain bovine RF122 / ET3-1)

Class: Metabolic intermediate biosynthesis

Sub-pathway: chorismate from D-erythrose 4-phosphate and phosphoenolpyruvate
Step 2 of 7: 3-dehydroquinate synthase, gene aroB (SAB1329c), UniProt Q2YY89, EC 4.2.3.4
  7-phospho-2-dehydro-3-deoxy-D-arabino-heptonate = 3-dehydroquinate + phosphate [RHEA:21968]
  Cofactors: Co(2+), Zn(2+), NAD(+)
  Location: Cytoplasm
  Function: Catalyzes the conversion of 3-deoxy-D-arabino-heptulosonate 7-phosphate (DAHP) to dehydroquinate (DHQ).
  Evidence for the pathway: by sequence model
Step 3 of 7: 3-dehydroquinate dehydratase, gene aroD (SAB0760), UniProt Q2YWJ9, EC 4.2.1.10
  3-dehydroquinate = 3-dehydroshikimate + H2O [RHEA:21096]
  Function: Involved in the third step of the chorismate pathway, which leads to the biosynthesis of aromatic amino acids. Catalyzes the cis-dehydration of 3-dehydroquinate (DHQ) and introduces the first double bond of the aromatic ring to yield 3-dehydroshikimate.
  Evidence for the pathway: by sequence model
Step 4 of 7: Shikimate dehydrogenase (NADP(+)), gene aroE (SAB1468c), UniProt Q2YT32, EC 1.1.1.25
  shikimate + NADP(+) = 3-dehydroshikimate + NADPH + H(+) [RHEA:17737]
  Evidence for the pathway: by sequence model
Step 6 of 7: 3-phosphoshikimate 1-carboxyvinyltransferase, gene aroA (SAB1328c), UniProt Q2YY90, EC 2.5.1.19
  3-phosphoshikimate + phosphoenolpyruvate => 5-O-(1-carboxyvinyl)-3-phosphoshikimate + phosphate [RHEA:21256]
  Location: Cytoplasm
  Evidence for the pathway: by sequence model
Step 7 of 7: Chorismate synthase, gene aroC (SAB1330c), UniProt Q2YY88, EC 4.2.3.5
  5-O-(1-carboxyvinyl)-3-phosphoshikimate = chorismate + phosphate [RHEA:21020]
  Cofactors: FMNH2
  Evidence for the pathway: by sequence model
